MNXR181466: alcohol dehydrogenase [NAD(P)+]

Reaction: H(+) (MNXM1) + NADPH (MNXM738702) + tetratriacontanal (MNXM84048) = tetratriacontan-1-ol (MNXM33013) + NADP(+) (MNXM5)
Mass and charge balanced.
Compounds:
- H(+) (MNXM1; mnx:PROTON), H, charge 1, SMILES [H+]
- NADPH (MNXM738702; chebi:57783), C21H26N7O17P3, charge -4, SMILES NC(=O)C1=CN([C@@H]2O[C@H](COP(=O)([O-])OP(=O)([O-])OC[C@H]3O[C@@H](N4C=NC5=C4N=CN=C5N)[C@H](OP(=O)([O-])[O-])[C@@H]3O)[C@@H](O)[C@H]2O)C=CC1
- tetratriacontanal (MNXM84048; metacycM:CPD-7887), C34H68O, charge 0, SMILES CCCCCCCCCCCCCCCCCCCCCCCCCCCCCCCCCC=O
- tetratriacontan-1-ol (MNXM33013; chebi:77415), C34H70O, charge 0, SMILES CCCCCCCCCCCCCCCCCCCCCCCCCCCCCCCCCCO
- NADP(+) (MNXM5; chebi:58349), C21H25N7O17P3, charge -3, SMILES NC(=O)C1=CC=C[N+]([C@@H]2O[C@H](COP(=O)([O-])OP(=O)([O-])OC[C@H]3O[C@@H](N4C=NC5=C4N=CN=C5N)[C@H](OP(=O)([O-])[O-])[C@@H]3O)[C@@H](O)[C@H]2O)=C1
EC numbers: 1.1.1.71 (alcohol dehydrogenase [NAD(P)(+)])

The same reaction in each source database:
- ModelSEED rxn36139 (alcohol dehydrogenase [NAD(P)+]; ALCOHOL-DEHYDROGENASE-NADP+-RXN.c.metaexp.CPD-7876_CPD-7887_NADP_NADPH; alcohol dehydrogenase [NAD(P)]; alcohol:NAD(P)+ oxidoreductase; aldehyde reductase (NADPH/NADH); retinal reductase): NADP + 1-tetratriacontanol = NADPH + H+ + tetratriacontanal
